A biochemical reaction

Equation
UDP-alpha-D-galactose + N-Acetyl-beta-D-glucosaminyl-(1->3)-beta-D-galactosyl-(1->4)-beta-D-glucosyl-(1<->1)-ceramide <=> UDP + beta-D-Galactosyl-(1->4)-N-acetyl-beta-D-glucosaminyl-(1->3)-beta-D-galactosyl-(1->4)-beta-D-glucosyl-(1<->1)-ceramide

Compounds
UDP (C00015, C9H14N2O12P2)
UDP-alpha-D-galactose (C00052, C15H24N2O17P2)
N-Acetyl-beta-D-glucosaminyl-(1->3)-beta-D-galactosyl-(1->4)-beta-D-glucosyl-(1<->1)-ceramide (C04845, C39H69N2O18R)
beta-D-Galactosyl-(1->4)-N-acetyl-beta-D-glucosaminyl-(1->3)-beta-D-galactosyl-(1->4)-beta-D-glucosyl-(1<->1)-ceramide (C04922, C45H79N2O23R)

The reaction described above: UDP-alpha-D-galactose:N-acetyl-beta-D-glucosaminyl-(1->3)-beta-D-galactosyl-(1->4)-beta-D-glucosyl-(1<->1)-ceramide 4-beta-D-galactosyltransferase
KEGG reaction R09755

Enzymes
neolactotriaosylceramide beta-1,4-galactosyltransferase (EC 2.4.1.275)

Orthologs
beta-1,4-galactosyltransferase 4 (B4GALT4, K07969): human B4GALT4

Comment
Same as: R05977

Cross-references
RHEA: 31502
